Causal activity model. Organism: Saccharomyces cerevisiae S288C.

1. activity of PDS5 [mutant phenotype: PMID 35102525]
   is causally upstream of or within synaptonemal complex assembly [mutant phenotype: PMID 35102525]

Gene products: PDS5

Model: PDS5 Scer is required for SC formation during meiosis